P. gingivalis capped core I-lipid A (penta-acylated) (cpd46254) in ModelSEED biochemistry

formula C170H306N5O93P5, charge -6, mass 4063.134; SMILES CCCCCCCCCCCCCCCC(=O)O[C@H](CCCCCCCCCCCC(C)C)CC(=O)N[C@H]1[C@H](OC[C@H]2O[C@H](OP(=O)([O-])[O-])[C@H](NC(=O)C[C@H](O)CCCCCCCCCCCC(C)C)[C@@H](OC(=O)C[C@H](O)CCCCCCCCCCCCC)[C@@H]2O)O[C@H](CO[C@]2(C(=O)[O-])C[C@@H](O[C@]3(C(=O)[O-])C[C@@H](O)[C@@H](O)[C@@H]([C@H](O)CO)O3)[C@@H](OP(=O)([O-])OC[C@H](CO[C@H]3O[C@H](CO)[C@@H](O)[C@@H](O)[C@H]3[NH3+])O[C@H]3O[C@H](CO)[C@@H](O)[C@H](O[C@H]4O[C@H](COP(=O)([O-])OCC[NH3+])[C@@H](O)[C@H](O[C@H]5O[C@H](COP(=O)([O-])OCC[NH3+])[C@@H](O)[C@H](O[C@H]6O[C@H](CO)[C@@H](O)[C@H](O[C@H]7O[C@H](CO)[C@@H](O)[C@H](O[C@H]8O[C@H](CO)[C@@H](O)[C@H](O[C@H]9O[C@H](CO)[C@@H](O)[C@H](O[C@H]%10O[C@H](CO)[C@@H](O)[C@H](O)[C@@H]%10O)[C@@H]9O)[C@@H]8O)[C@@H]7O)[C@@H]6O)[C@@H]5O)[C@@H]4O)[C@@H]3O)[C@@H]([C@H](O)CO)O2)[C@@H](OP(=O)([O-])[O-])[C@@H]1OC(=O)C[C@H](O)CCCCCCCCCC(C)C; InChIKey IZDVIFFPXDPLPX-FASOSLGDSA-H

MetaCyc CPD-24249

Formed in:
- 4 GDP-mannose + P. gingivalis uncapped core I-lipid A (penta-acylated) <=> 4 GDP + 4 H+ + P. gingivalis capped core I-lipid A (penta-acylated) (rxn59665)
Consumed in:
- Porphyromonas gingivalis W50 O antigen + P. gingivalis capped core I-lipid A (penta-acylated) <=> H+ + Bactoprenyl diphosphate + P. gingivalis O-LPS (rxn57010)